Organism: Homo sapiens
EC: 3.1.3.-

Function
Exhibits phosphohistidine phosphatase activity.

Reactions catalysed
β-D-Fructose 2-phosphate + Water => D-Fructose + Phosphoric acid

Enzyme or complex: 14 kDa phosphohistidine phosphatase (PHPT1, UniProt Q9NRX4)